Equation: 7beta-hydroxytaxusin + reduced [NADPH--hemoprotein reductase] + O2 = 2alpha,7beta-dihydroxytaxusin + oxidized [NADPH--hemoprotein reductase] + H2O + H(+)
Left side:
- 7beta-hydroxytaxusin [7β-hydroxytaxusin]: CHEBI:63665; formula C28H40O9, charge 0; SMILES C=C1[C@@H](OC(C)=O)C[C@H](O)[C@]2(C)[C@@H]1C[C@@H]1C[C@H](OC(C)=O)C(C)=C([C@@H](OC(C)=O)[C@@H]2OC(C)=O)C1(C)C
- reduced [NADPH--hemoprotein reductase]: GENERIC:11964; reactive part FMNH2 (CHEBI:57618)
- O2 [dioxygen]: CHEBI:15379; formula O2, charge 0; SMILES O=O
Right side:
- 2alpha,7beta-dihydroxytaxusin [2α,7β-dihydroxytaxusin]: CHEBI:190506; formula C28H40O10, charge 0; SMILES C=C1[C@@H](OC(C)=O)C[C@H](O)[C@@]2(C)[C@@H](OC(C)=O)[C@H](OC(C)=O)C3=C(C)[C@@H](OC(C)=O)C[C@@H]([C@@H](O)[C@H]12)C3(C)C
- oxidized [NADPH--hemoprotein reductase]: GENERIC:11965; reactive part FMN (CHEBI:58210)
- H2O [water]: CHEBI:15377; formula H2O, charge 0; SMILES O
- H(+) [hydron]: CHEBI:15378; formula H, charge 1; SMILES [H+]
Reaction SMILES (left to right): [H][C@]12C[C@]([H])(OC(C)=O)C(C)=C([C@@H](OC(C)=O)[C@H](OC(C)=O)[C@]3(C)[C@@H](O)C[C@H](OC(C)=O)C(=C)[C@@]3([H])C1)C2(C)C.CC1=C(C)C=C2C(=C1)NC1=C(NC(=O)NC1=O)N2C[C@H](O)[C@H](O)[C@H](O)COP(=O)([O-])[O-].O=O>>[H][C@]12C[C@]([H])(OC(C)=O)C(C)=C([C@@H](OC(C)=O)[C@H](OC(C)=O)[C@]3(C)[C@@H](O)C[C@H](OC(C)=O)C(=C)[C@@]3([H])[C@@H]1O)C2(C)C.CC1=C(C)C=C2C(=C1)/N=C1/C(=O)[N-]C(=O)N=C1N2C[C@H](O)[C@H](O)[C@H](O)COP(=O)([O-])[O-].[H]O[H].[H+]
Status: approved, chemically balanced.

Enzymes curated in Swiss-Prot (4 proteins, 3 organisms):
- Taxus canadensis (Canadian yew): T2AOH (Q6JD68; physiological direction left-to-right; experimental; PMID:15178487)
- Taxus chinensis (Chinese yew) (Taxus wallichiana var. chinensis): T2AOH (Q5S1U2; physiological direction left-to-right; experimental; PMID:37897038, PMID:38271490); T7BOH (Q6JLD0; physiological direction left-to-right; experimental; PMID:37897038)
- Taxus cuspidata (Japanese yew): T7BOH (Q6JTJ0; physiological direction left-to-right; experimental; PMID:15157877)

Literature: PMID:15178487, PMID:15157877

Enzyme classification: EC 1.14.14.183, taxoid 2alpha-hydroxylase
Gene Ontology function: GO:0102365 taxoid 2alpha-hydroxylase activity
Cross-references: MetaCyc RXN-13487; KEGG R13020
Rhea entry RHEA:71407.
